Pathway: biotin biosynthesis
Organism: Prochlorococcus marinus subsp. pastoris (strain CCMP1986 / NIES-2087 / MED4)

Class: Cofactor biosynthesis

Sub-pathway: biotin from 7,8-diaminononanoate
Step 2 of 2: Biotin synthase, gene bioB (PMM1093), UniProt Q7V101, EC 2.8.1.6
  (4R,5S)-dethiobiotin + (sulfur carrier)-SH + 2 reduced [2Fe-2S]-[ferredoxin] + 2 S-adenosyl-L-methionine = (sulfur carrier)-H + biotin + 2 5'-deoxyadenosine + 2 L-methionine + 2 oxidized [2Fe-2S]-[ferredoxin] [RHEA:22060]
  Cofactors: [4Fe-4S] cluster, [2Fe-2S] cluster
  Evidence for the pathway: by sequence model
